Relations of Homo sapiens TRMT5 in HumanCyc, through Pathway Commons
The pairs below are inferred automatically from reactions and complexes. Any citations are for those, not for the pair itself.

TRMT5 catalyses a step that follows the step catalysed by MAT1A [PMID 9175157]; MAT2A [PMID 9175157]; MAT2B [PMID 9175157].
TRMT5 catalyses a step that precedes the step catalysed by AHCY [PMID 18769049]; AHCYL1; AHCYL2.
TRMT5 controls consumption of S-adenosyl-L-methionine zwitterion [PMID 15248782, 23887145].
TRMT5 controls production of S-adenosyl-L-homocysteine zwitterion [PMID 15248782, 23887145].